High-throughput metabolic state analysis: the missing link in integrated functional genomics of yeasts
PMC1138975
